EC 3.4.21.47: alternative-complement-pathway C3/C5 convertase (BRENDA) (part 2 of 3)
Reaction: Cleavage of Arg-/-Ser bond in complement component C3 alpha-chain to yield C3a and C3b, and Arg-/- bond in complement component C5 alpha-chain to yield C5a and C5b
Specific activity in Homo sapiens: deposition of the solid-phase activation product complement component C3b on a mannan-coated surface at a high concentration of 17% of human serum determined, function of the proteases MASP-1 and MASP-2 in the generation of complement component C3 convertase at high but not at low serum concentrations [Moller-Kristensen 2007]; ability of human properdin to restore LPS-dependent AP complement activity in properdin-deficient mouse serum shown to be correlated with the human properdin-binding affinity of the LPS [Kimura 2008]; hemolysis assay to assess inhibition by DAF mutants described, equilibrium analysis of recombinant soluble DAF mutants binding to complement component C3b shown, kinetic constants for binding of DAF mutants to the complement component C3b and fragment Bb and ability to decay AP convertase determined, interaction of DAF with properdin and decay of properdin-stabilized convertase indicated, binding kinetics of fragment Bb to recombinant soluble DAF mutants DAF1234, DAF23 and DAF34 determined, decay of AP C3 convertase by DAF and DAF mutants monitored [Harris 2007]; central role of the amplification loop in complement activation discussed, development of a model placing the amplification loop at the center of the complement system as a means to expand complement component C3/C5 activation and irrespective of the origin of the triggering complement component C3b molecules [Lutz 2007]; convertase formation and activity shown, Western blot, ELISA and fluorescence resonance energy transfer (FRET) used to study formation of the fluid-phase AP convertases C3(H2O)Bb and C3bBb, regulation by factor H and factor I determined, higher affinity for complement component C3(H2O) than for complement component C3b determined, convertase activity of C3bBb higher than of C3(H2O)Bb, C3(H2O)Bb convertase more resistant to inactivation by factor H and factor I than the C3bBb convertase, 25% of initial activity of complement component C3(H2O)Bb retained at conditions that totally inactivate C3bBb [Bexborn 2008]; plasma levels of complement components determined in patients with severe trauma [Ganter 2007]
Function in Homo sapiens: metabolism (when factor B first associates with C3b, it bears two intact Arg234 salt bridges. The complex rapidly dissociates unless the Arg234-Glu446 salt bridge is released whereupon conformational changes occur that activate the metal ion-dependent adhesion site and partially stabilize the complex. The remaining salt bridge is then released, exposing the scissile bond and permitting factor D cleavage of proenzyme factor B) [Hourcade 2011]; physiological function (Factor H-related protein 4 activates complement by serving as a platform for the assembly of alternative pathway C3 convertase via its interaction with C3b protein. Ability of CFHR4-bound C3b to bind factor B and properdin, leading to an active convertase that generates C3a and C3b from C3. The CFHR4-C3bBb convertase is less sensitive to the factor H-mediated decay compared with the C3bBb convertas. In contrast to the complement inhibitor factor H, CFHR4 acts as an enhancer of opsonization by promoting complement activation) [Hebecker 2012]; physiological function (the alternative pathway is activated by zymosan in human serum after blocking the classical pathway activation with either a polyclonal antibody to C4d or with C1 inhibitor. Properdin (Factor P) binding to the erythrocyte membranes is necessary for C3b to attach and initiate alternative pathway activation, regulation, overview) [Lee 2013]; metabolism (all pathways converge at the level of the C3 molecule, where downstream events can be amplified by a mechanism of positive feedback supported by complement convertases: the classical/lectin pathway C3 convertase (C4b2a) or the alternative pathway C3 convertase (C3bBb). These convertases further cleave C3 to C3b and C3a, of which C3b binds to nearby surfaces, providing a convertase assembly platform, or to pre-assembled C3 convertases, switching them to C5 convertases (C4b2aC3b or C3bBbC3b, respectively). The C5 convertase cleaves C5 molecules to C5a and C5b and the latter initiates formation of the membrane attack complex (MAC, C5b678polyC9) and its insertion into a target membrane. Enzyme regulation, overview) [Okroj 2012]; the classical C5 convertase requires factor D and factor B for activation and complex assembly [Okroj 2012]; metabolism (complement activation results in the assembly of unstable protease complexes, denominated C3/C5 convertases, leading to inflammation and lysis. Regulatory proteins inactivate C3/C5 convertases on host surfaces to avoid collateral tissue damage. On pathogen surfaces, the glycoprotein properdin stabilizes C3/C5 convertases to efficiently fight infection. The N- and C-terminal ends of adjacent monomers in properdin oligomers conform a curly vertex that holds together the AP convertase, interacting with both the C345C and vWA domains of C3b and Bb, respectively. Properdin also promotes a large displacement of the TED (thioestercontaining domain) and CUB (complement protein subcomponents C1r/C1s, urchin embryonic growth factor and bone morphogenetic protein 1) domains of C3b, which likely impairs C3-convertase inactivation by regulatory proteins) [Alcorlo 2013]
Function in Homo sapiens: stabilization of the complement alternative pathway C3 convertase by properdin, structural basis, overview. Complex assembly between properdin and C3 convertase by incubation of C3b, Factor B, and Factor D in the presence of properdin. The Factor B-D279G mutant increases the stability of C3 convertase. Properdin cross-Links C3b and the Bb fragment, stabilizing the C3bBb convertase, structure overview [Alcorlo 2013]; malfunction (enzyme inhibition with eculizumab blunts terminal complement activation in patients with immune complex-mediated primary membranoproliferative glomerulonephritis or C3 glomerulonephritis and nephrotic syndrome) [Ruggenenti 2019]; physiological function (both the in situ conversion of complement component C5 by the enzyme and immediate association of C5b with C6 and C7 are needed to guide proper insertion of bactericidal MAC pores) [Heesterbeek 2019]
Localisation in Homo sapiens: soluble [Rooijakkers 2009]; membrane [Lee 2013]; cell surface [Okroj 2012, Berends 2015, Heesterbeek 2019]; extracellular [Alcorlo 2013]
Source tissue in Homo sapiens: plasma [Pangburn 1986, Vogel 1982, Rawal 2008]; bile contains factor B [Sumiyoshi 1997]; blood plasma [Pangburn 2002, Heinen 2009, Torreira 2009b, Wu 2009, Alcorlo 2013, Zwarthoff 2018]; serum (existence of a mannan-binding lectin-dependent C2 bypass mechanism for alternative pathway-mediated C3 activation) [Selander 2006]; serum (human serum from B/B genotype donors deficient in mannan-binding lectin (MBL)) [Moller-Kristensen 2007]; serum [Kimura 2008, Harris 2007, Bexborn 2008, Wiesmann 2006, Katschke 2009, Luo 2010, Fridkis-Hareli 2019]; plasma (trauma patients, clinical characteristics shown) [Ganter 2007]; erythrocyte [Lindorfer 2010, Lee 2013, Okroj 2012]; blood [Camous 2011, Berends 2015]; Calu-3 cell [Di Fede 2018]
Post-translational modification in Homo sapiens: proteolytic modification (association of factor B with C3b in the presence of Mg2+ results in the formation of a bimolecular zymogen C3b,B, which is activated by the serine proteinase factor D, generating the C3 convertase, C3b,Bb) [Pangburn 1986]
Variants in Homo sapiens: D715A (factor B mutation, severly reduces hemolytic activity, in complex with C3b no cleavage of C3) [Hourcade 1998]; D715E (factor B mutation, severly reduces hemolytic activity, in complex with C3b no cleavage of C3) [Hourcade 1998]; D715N (factor B mutation, severly reduces hemolytic activity, in complex with C3b no cleavage of C3) [Hourcade 1998]; D715S (factor B mutation, severly reduces hemolytic activity) [Hourcade 1998]; D715Y (factor B mutation, severly reduces hemolytic activity) [Hourcade 1998]; F716A (factor B mutation, severly reduces hemolytic activity) [Hourcade 1998]; D254G (mutation in the Bb component decreases sensitivity to DAF to 9% of the wild-type value, sensitivity to CR1 to 4% of the wild-type value and sensitivity to Factor H to 48% of the wild-type value) [Hourcade 2002]; D382A (mutation in the Bb component decreases sensitivity to DAF to 36% of the wild-type value, sensitivity to CR1 to 41% of the wild-type value) [Hourcade 2002]; D382N (mutation in the Bb component decreases sensitivity to DAF to 54% of the wild-type value) [Hourcade 2002]; D445A (mutation in the Bb component decreases sensitivity to CR1 to 71% of the wild-type value) [Hourcade 2002]; E301A (mutation in the Bb component decreases sensitivity to DAF to 75% of the wild-type value) [Hourcade 2002]; E316A (mutation in the Bb component decreases sensitivity to DAF to 71% of the wild-type value) [Hourcade 2002]; E379A (mutation in the Bb component decreases sensitivity to DAF to 52% of the wild-type value, sensitivity to CR1 to 50% of the wild-type value) [Hourcade 2002]; E434A (mutation in the Bb component decreases sensitivity to CR1 to 65% of the wild-type value) [Hourcade 2002]; K265A/K266A (Mutation in the Bb component decreases sensitivity to DAF to 18% of the wild-type value, sensitivity to CR1 to 18% of the wild-type value and sensitivity to Factor H to 19% of the wild-type value) [Hourcade 2002]; K294A (mutation in the Bb component decreases sensitivity to CR1 to 44% of the wild-type value) [Hourcade 2002]; M341A (mutation in the Bb component decreases sensitivity to Factor H to 75% of the wild-type value) [Hourcade 2002]; N260D (mutation in the Bb component decreases sensitivity to DAF to 32% of the wild-type value, sensitivity to CR1 to 31% of the wild-type value and sensitivity to Factor H to 24% of the wild-type value) [Hourcade 2002]; Q335A (mutation in the Bb component decreases sensitivity to DAF to 20% of the wild-type value) [Hourcade 2002]
Variants in Homo sapiens: S339A (mutation in the Bb component decreases sensitivity to DAF to 32% of the wild-type value, sensitivity to CR1 to 50% of the wild-type value) [Hourcade 2002]; W343A (mutation in the Bb component decreases sensitivity to DAF to 55% of the wild-type value, sensitivity to CR1 to 56% of the wild-type value) [Hourcade 2002]; Y338A (mutation in the Bb component decreases sensitivity to DAF to 9% of the wild-type value, sensitivity to CR1 to 4% of the wild-type value and sensitivity to Factor H to 48% of the wild-type value) [Hourcade 2002]; Y338F (mutation in the Bb component decreases sensitivity to DAF to 18% of the wild-type value, sensitivity to CR1 to 20% of the wild-type value and sensitivity to Factor H to 61% of the wild-type value) [Hourcade 2002]; Y338S (mutation in the Bb component decreases sensitivity to DAF to 5% of the wild-type value, sensitivity to CR1 to 24% of the wild-type value) [Hourcade 2002]; replacement of C-terminal sequences of enzyme compoment C3 by the corresponding sequences of cobra venom factor from Naja kaouthia. Major role of NTR/C345C motiv in regulation of enzyme half-life [Koelln 2005]; substitution of enzyme component C3 domains by corresponding domains of cobra venom factor. Structural domains of cobra venom factor gamma- or beta-chains confer stability to C3 convertase complex. Replacement of terminal C-275 amino acids by those of cobra venom factor beta-chain results in a catalytic activity of C3 convertase similar to wild-type, but with a half-life of 5-6 h compared to 1-2 min for wild-type [Koelln 2004]; introduction of Cys-residues to form a disulfide bond at positions 428 and 435 of von Willebrandt factor type A domain of subunit Bb. Adaption of an active conformation by the domain, which is not sufficient to activate the enzyme catalytic apparatus [Ponnuraj 2004]; E207A (mutation in proenzyme factor B. Mutation disrupts salt bridge R234-E207, with little effects on the cleavage of proenzyme factor B) [Hourcade 2011]; E446V (mutation in proenzyme factor B. Mutation disrupts salt bridge R234-E446 which partly stabilizes the complex C3bB(Mg2+) thereby inhibiting activation of the proenzyme) [Hourcade 2011]; 923DELTADG (mutation in complement factor 3 gene identified in patients with dense deposit disease. Mutant C3923DELTADG, which lacks 2 amino acids, cannot be cleaved to C3b by the alternative pathway C3-convertase and is therefore the predominant circulating C3 protein in the patients. Upon activation to C3b by proteases, or to C3(H2O) by spontaneous thioester hydrolysis, mutant C3 generates an active C3-convertase that is regulated normally by decay accelerating factor but is resistant to decay by factor H. Activated C3b923DELTADG and C3(H2O)923DELTADG are resistant to proteolysis by factor I in the presence of factor H, but are efficiently inactivated in the presence of membrane cofactor protein, causing a fluid phase-restricted alternative pathway dysregulation in the patients that continuously activates and consumes C3 produced by the normal C3 allele) [Martinez-Barricarte 2010]
Subunits in Homo sapiens: fragment Bb, MW 63000 Da, is the catalytic subunit of the enzyme [Kerr 1981]; the C5 convertase is a serine protease that consists of two subunits: a catalytic subunit which is bound in a Mg2+-dependent complex to a noncatalytic subunit. The binding site for c5 resides in the noncatalytic subunit of the enzyme, the affinity for the substrate is solely determined by the noncatalytic subunit and the catalytic efficiency of the enzyme appears to to be influenced by the nature of this subunit [Rawal 2000]; x * 200000, enzyme component C3, SDS-PAGE [Koelln 2005]
Molecular weight in Homo sapiens: 200000 Da (x * 200000, enzyme component C3, SDS-PAGE) [Koelln 2005]
pH optimum in Homo sapiens: 7.4 (assay at) [Lee 2013]; 7.3 (assay at) [Okroj 2012]
Temperature optimum in Homo sapiens: 37 °C (assay at) [Bexborn 2008, Lee 2013, Okroj 2012]
Thermal stability in Homo sapiens: 37 °C (t1/2 = 90 s) [Pangburn 1986]; 37 °C (spontaneous decay-dissociation into its subunits with a half-life of 7 h) [Vogel 1982]
Stability in Homo sapiens: properdin stabilizes enzyme-IgG complexes before any other complement protein has bound to them. The alternative pathway of convertase generation may depend on whether properdin is bound to its precursor, a C3b or a C3b2-IgG complex [Jelezarova 2000]; the enzyme has a very short half-life. Dissociation of the two noncovalently bound subunits proceeds with a half-life of 1-3 min at 37°C under physiological conditions, and this rate increases greatly if regulatory proteins are present. Numerous decay-accelerating proteins are present in plasma and on host cells that bind to the noncatalytic subunit C3b and increase the rate at which the catalytic subunit Bb is released into the medium. Bb loses its enzymatic activity and its ability to bind to C3b upon release. Although C3b is able to rebind Bb and reform the enzyme, the interaction with most decay-accelerating factors also leads to permanent proteolytic interaction of the cell-bound subunit C3b by a fluid-phase protease Factor I. These regulatory events limit cleavage of C3, reduce release of the anaphylatoxin C3a and control the formation of more efficient C5 convertase enzymes [Pangburn 2002]; the enzyme is subject to irreversible dissociation by three proteins: DAF, CR1 and factor H [Hourcade 2002]; marked stabilization of enzyme by naturally occuring IgG directed against the enzyme. Antibody prevents convertase decay in the presence of factor H. In addition, the antibody stabilizes enzyme precursors and promotes enzyme assembly [Jelezarova 2005]
Crystal structure in Homo sapiens: engineered subunit Bb with Cys-resiudes at positions 435 and 428, in complex with inhibitors 6-amidino-2-naphthyl-4-guanidinobenzoate or diisopropyl phosphate [Ponnuraj 2004]; structural analysis of complement component C3b in complex with the macrophage-expressed complement receptor CRIg, domain architecture of complement component C3 and the C3b/C3c-CRIg complexes shown, structural similarities between complement components C3b and C3c indicated, comparison between complement components C3b and C3 reveals that complement component C3 stimulation is accompanied by major strucural rearrangements [Wiesmann 2006]; C3 convertase formed by C3b and the protease fragment Bb in complex with staphylococcal complement inhibitor, hanging drop vapor diffusion method, using 75 mM sodium/potassium tartrate, 8.0% (w/v) PEG 3350, 50 mM Bis-Tris propane, pH 6.5 [Rooijakkers 2009]; in complex with factor H, hanging drop vapor diffusion method, using 7.0% (w/v) PEG 3350, 70 mM ammonium acetate, pH 7.1, at 18°C [Wu 2009]; crystal structures of the pro-convertase C3bB at 4 A resolution and its complex with factor D at 3.5 A resolution. Factor B binding to C3b forms an open activation state of C3bB. Factor D specifically binds the open conformation of factor B through a site distant from the catalytic center and is activated by the substrate, which displaces factor DĀs self-inhibitory loop. This concerted proteolytic mechanism, which is cofactordependent and substrate-induced, restricts complement amplification to C3b-tagged target cells [Forneris 2010]
Cloning in Homo sapiens: factor B, expression in COS cells [Schwaeble 1993]; expressed in HEK-293E cells [Heesterbeek 2019]
Purification in Homo sapiens: affinity purification of factor B [Williams 1993]; complement proteins purified by gel filtration, to homogeneity [Rawal 2008]; C3bB(Ni2+) complex or C3bBb(factor B-D279G mutant) purified by gel filtration [Torreira 2009a]; magnetic cobalt beads chromatography and analytical ultracentrifugation [Rooijakkers 2009]
Application in Homo sapiens: medicine (intervention in complement-mediated pathologies by modulation of enzyme half-life through replacement of enzyme compoment C3 by the corresponding sequences of cobra venom factor from Naja kaouthia) [Koelln 2005]; medicine (therapeutic reduction of complement activity in vivo by use of engineered enzyme component C3 resulting in greatly improved half-life of C3 convertase) [Koelln 2004]; medicine (patient with membranoproliferative glomerulonephritis, preparation of naturally occuring antibodies to enzyme exhibits nephritic factor activity 60fold stronger than total IgG. Antibodies promote enzyme generation, when added to the convertase precursor or during convertase assembly) [Jelezarova 2005]; medicine (studies on role of properdin in AP complement initiation for understanding the selective predisposition of properdin-deficient patients to meningococcal infection) [Kimura 2008]; medicine (clinical significance of early complement stimulation in trauma patients analyzed, complement stimulation, particularly alternative pathway related to clinical outcomes in patients with severe trauma) [Ganter 2007]; medicine (activation of complement via the lectin pathway may be a more prominent contributor to the pathology of inflammatory reactions as compared to activation of complement via the classical pathway) [Rawal 2008]; medicine (mutation 923DELTADG in complement factor 3 gene is identified in patients with dense deposit disease. Mutant C3923DELTADG, which lacks 2 amino acids, cannot be cleaved to C3b by the alternative pathway C3-convertase and is therefore the predominant circulating C3 protein in the patients. Upon activation to C3b by proteases, or to C3(H2O) by spontaneous thioester hydrolysis, mutant C3 generates an active C3-convertase that is regulated normally by decay accelerating factor but is resistant to decay by factor H. Activated C3b923DELTADG and C3(H2O)923DELTADG are resistant to proteolysis by factor I in the presence of factor H, but are efficiently inactivated in the presence of membrane cofactor protein, causing a fluid phase-restricted alternative pathway dysregulation in the patients that continuously activates and consumes C3 produced by the normal C3 allele) [Martinez-Barricarte 2010]
Names used in Homo sapiens: C3b2 [Jelezarova 2000]; C3b,Bb [Pangburn 2002, Rawal 2000]; C3bBb [Hourcade 2002, Heinen 2009, Torreira 2009b, Rooijakkers 2009, Wu 2009, Okroj 2012]; CVFh,Bb [Rawal 2000]; CVFn,Bb [Rawal 2000]; C3 convertase [Moller-Kristensen 2007, Harris 2007, Lutz 2007, Bexborn 2008, Wiesmann 2006, Ganter 2007, Heinen 2009, Lee 2013, Okroj 2012, Alcorlo 2013]; alternative-complement-pathway C3/C5 convertase [Kimura 2008]; C3/C5 convertase [Rawal 2008]; C5 convertase [Rawal 2008, Okroj 2012, Ruggenenti 2019, Berends 2015, Heesterbeek 2019]; alternative pathway C3-convertase [Torreira 2009a, Di Fede 2018]; AP C3-convertase [Torreira 2009a]; C3bB complex [Torreira 2009a]; C3bBbC3b [Heinen 2009, Okroj 2012]; C5 convertase (binding of an additional C3b molecule to the C3 convertase forms the C5 convertase (C3bBbC3b) of the alternative pathway) [Heinen 2009]; alternative pathway of complement C3/C5 convertase [Lindorfer 2010]; APC C3/C5 convertase [Lindorfer 2010]; alternative pathway C5 convertase [Katschke 2009, Laursen 2010, Berends 2015]; AP C5 convertase [Katschke 2009, Berends 2015]; alternative pathway C3 convertase [Strobel 2010, Hebecker 2012, Fridkis-Hareli 2019]; C3bBb convertase [Strobel 2010, Hebecker 2012]; alternative complement pathway C3 convertase [Rooijakkers 2009]; alternative pathway C3 convertase complex [Wu 2009]; C3bBb3b [Laursen 2010]; alternative C3 convertase [Okroj 2012]; alternative C5 convertase [Okroj 2012]; complement alternative pathway C3 convertase [Alcorlo 2013]; complement C5 convertase [Berends 2015]; alternative pathway C3/C5 convertase [Zwarthoff 2018]; AP C3/C5 convertase [Zwarthoff 2018]; C3bBb (C3 convertase) [Zwarthoff 2018]; C3bBb(C3b)n (C5 convertase) [Zwarthoff 2018]; AP C3 convertase [Fridkis-Hareli 2019]

References:
[Pangburn 1986] Pangburn, M.K.; Muller-Eberhard, H.J. The C3 convertase of the alternative pathway of human complement. Enzymic properties of the bimolecular proteinase (1986), Biochem. J., 235, 723-730.
[Vogel 1982] Vogel, C.W.; Muller-Eberhard, H.J. The cobra venom factor-dependent C3 convertase of human complement. A kinetic and thermodynamic analysis of a protease acting on its natural high molecular weight substrate (1982), J. Biol. Chem., 257, 8292-8299.
[Kerr 1981] Kerr, M.A. Human factor B (1981), Methods Enzymol., 80, 102-112.
[Schwaeble 1993] Schwaeble, W.; Luttig, B.; Sokolowski, T.; Estaller, C.; Weiss, E.H.; Meyer zum Büschenfelde, K.H.; Whaley, K.; Dippold, W. Human complement factor B: functional properties of a recombinant zymogen of the alternative activation pathway convertase (1993), Immunobiology, 188, 221-232.
[Williams 1993] Williams, S.C.; Sim, R.B. Dye-ligand affinity purification of human complement factor B and beta 2 glycoprotein I (1993), J. Immunol. Methods, 157, 25-30.
[Hourcade 1998] Hourcade, D.E.; Mitchell, L.M.; Oglesby, T.J. A conserved element in the serine protease domain of complement factor B (1998), J. Biol. Chem., 273, 25996-26000.
[Sumiyoshi 1997] Sumiyoshi, K.; Andoh, A.; Fujiyama, Y.; Sakumoto, H.; Bamba, T. Characterization of complement C3, C4, and factor B molecules in human bile (1997), J. Gastroenterol., 32, 230-235.
[Jelezarova 2000] Jelezarova, E.; Vogt, A.; Lutz, H.U. Interaction of C3b(2)-IgG complexes with complement proteins properdin, factor B and factor H: implications for amplification (2000), Biochem. J., 349, 217-223.
[Pangburn 2002] Pangburn, M.K.; Rawal, N. Structure and function of complement C5 convertase enzymes (2002), Biochem. Soc. Trans., 30, 1006-1010.
[Hourcade 2002] Hourcade, D.E.; Mitchell, L.; Kuttner-Kondo, L.A.; Atkinson, J.P.; Medof, M.E. Decay-accelerating factor (DAF), complement receptor 1 (CR1), and factor H dissociate the complement AP C3 convertase (C3bBb) via sites on the type A domain of Bb (2002), J. Biol. Chem., 277, 1107-1112.
[Rawal 2000] Rawal, N.; Pangburn, M.K. Functional role of the noncatalytic subunit of complement C5 convertase (2000), J. Immunol., 164, 1379-1385.
[Koelln 2005] Koelln, J.; Bredehorst, R.; Spillner, E. Engineering of human complement component C3 for catalytic inhibition of complement (2005), Immunol. Lett., 98, 49-56.
[Selander 2006] Selander, B.; Martensson, U.; Weintraub, A.; Holmstroem, E.; Matsushita, M.; Thiel, S.; Jensenius, J.C.; Truedsson, L.; Sjoeholm, A.G. Mannan-binding lectin activates C3 and the alternative complement pathway without involvement of C2 (2006), J. Clin. Invest., 116, 1425-1434.
[Koelln 2004] Koelln, J.; Spillner, E.; Andrae, J.; Klensang, K.; Bredehorst, R. Complement inactivation by recombinant human C3 derivatives (2004), J. Immunol., 173, 5540-5545.
[Ponnuraj 2004] Ponnuraj, K.; Xu, Y.; Macon, K.; Moore, D.; Volanakis, J.E.; Narayana, S.V. Structural analysis of engineered Bb fragment of complement factor B: insights into the activation mechanism of the alternative pathway C3-convertase (2004), Mol. Cell, 14, 17-28.
[Jelezarova 2005] Jelezarova, E.; Lutz, H.U. IgG naturally occurring antibodies stabilize and promote the generation of the alternative complement pathway C3 convertase (2005), Mol. Immunol., 42, 1393-1403.
[Moller-Kristensen 2007] Moller-Kristensen, M.; Thiel, S.; Sjoeholm, A.; Matsushita, M.; Jensenius, J.C. Cooperation between MASP-1 and MASP-2 in the generation of C3 convertase through the MBL pathway (2007), Int. Immunol., 19, 141-149.
[Kimura 2008] Kimura, Y.; Miwa, T.; Zhou, L.; Song, W.C. Activator-specific requirement of properdin in the initiation and amplification of the alternative pathway complement (2008), Blood, 111, 732-740.
[Harris 2007] Harris, C.L.; Pettigrew, D.M.; Lea, S.M.; Morgan, B.P. Decay-accelerating factor must bind both components of the complement alternative pathway C3 convertase to mediate efficient decay (2007), J. Immunol., 178, 352-359.
[Lutz 2007] Lutz, H.U.; Fumia, S.; Schurtenberger, C.; Alaia, V. Opinion paper: Stimulation of complement amplification or activation of the alternative pathway of complement? (2007), Mol. Immunol., 44, 3862-3865.
[Bexborn 2008] Bexborn, F.; Andersson, P.O.; Chen, H.; Nilsson, B.; Ekdahl, K.N. The tick-over theory revisited: Formation and regulation of the soluble alternative complement C3 convertase (C3(H(2)O)Bb) (2008), Mol. Immunol., 45, 2370-2379.
[Wiesmann 2006] Wiesmann, C.; Katschke, K.J.; Yin, J.; Helmy, K.Y.; Steffek, M.; Fairbrother, W.J.; McCallum, S.A.; Embuscado, L.; DeForge, L.; Hass, P.E.; van Lookeren Campagne, M. Structure of C3b in complex with CRIg gives insights into regulation of complement activation (2006), Nature, 444, 217-220.
[Ganter 2007] Ganter, M.T.; Brohi, K.; Cohen, M.J.; Shaffer, L.A.; Walsh, M.C.; Stahl, G.L.; Pittet, J.F. Role of the alternative pathway in the early complement activation following major trauma (2007), Shock, 28, 29-34.
[Rawal 2008] Rawal, N.; Rajagopalan, R.; Salvi, V.P. Activation of complement component C5: comparison of C5 convertases of the lectin pathway and the classical pathway of complement (2008), J. Biol. Chem., 283, 7853-7863.
[Torreira 2009a] Torreira, E.; Tortajada, A.; Montes, T.; Rodriguez de Cordoba, S.; Llorca, O. 3D structure of the C3bB complex provides insights into the activation and regulation of the complement alternative pathway convertase (2009), Proc. Natl. Acad. Sci. USA, 106, 882-887.
[Heinen 2009] Heinen, S.; Hartmann, A.; Lauer, N.; Wiehl, U.; Dahse, H.M.; Schirmer, S.; Gropp, K.; Enghardt, T.; Wallich, R.; Haelbich, S.; Mihlan, M.; Schloetzer-Schrehardt, U.; Zipfel, P.F.; Skerka, C. Factor H-related protein 1 (CFHR-1) inhibits complement C5 convertase activity and terminal complex formation (2009), Blood, 114, 2439-2447.
[Lindorfer 2010] Lindorfer, M.A.; Pawluczkowycz, A.W.; Peek, E.M.; Hickman, K.; Taylor, R.P.; Parker, C.J. A novel approach to preventing the hemolysis of paroxysmal nocturnal hemoglobinuria: both complement-mediated cytolysis and C3 deposition are blocked by a monoclonal antibody specific for the alternative pathway of complement (2010), Blood, 115, 2283-2291.
[Katschke 2009] Katschke, K.J.; Stawicki, S.; Yin, J.; Steffek, M.; Xi, H.; Sturgeon, L.; Hass, P.E.; Loyet, K.M.; Deforge, L.; Wu, Y.; van Lookeren Campagne, M.; Wiesmann, C. Structural and functional analysis of a C3b-specific antibody that selectively inhibits the alternative pathway of complement (2009), J. Biol. Chem., 284, 10473-10479.
[Torreira 2009b] Torreira, E.; Tortajada, A.; Montes, T.; Rodriguez de Cordoba, S.; Llorca, O. Coexistence of closed and open conformations of complement factor B in the alternative pathway C3bB(Mg2+) proconvertase (2009), J. Immunol., 183, 7347-7351.
[Strobel 2010] Strobel, S.; Zimmering, M.; Papp, K.; Prechl, J.; Jozsi, M. Anti-factor B autoantibody in dense deposit disease (2010), Mol. Immunol., 47, 1476-1483.
[Rooijakkers 2009] Rooijakkers, S.H.; Wu, J.; Ruyken, M.; van Domselaar, R.; Planken, K.L.; Tzekou, A.; Ricklin, D.; Lambris, J.D.; Janssen, B.J.; van Strijp, J.A.; Gros, P. Structural and functional implications of the alternative complement pathway C3 convertase stabilized by a staphylococcal inhibitor (2009), Nat. Immunol., 10, 721-727.
[Wu 2009] Wu, J.; Wu, Y.Q.; Ricklin, D.; Janssen, B.J.; Lambris, J.D.; Gros, P. Structure of complement fragment C3b-factor H and implications for host protection by complement regulators (2009), Nat. Immunol., 10, 728-733.
[Laursen 2010] Laursen, N.S.; Gordon, N.; Hermans, S.; Lorenz, N.; Jackson, N.; Wines, B.; Spillner, E.; Christensen, J.B.; Jensen, M.; Fredslund, F.; Bjerre, M.; Sottrup-Jensen, L.; Fraser, J.D.; Andersen, G.R. Structural basis for inhibition of complement C5 by the SSL7 protein from Staphylococcus aureus (2010), Proc. Natl. Acad. Sci. USA, 107, 3681-3686.
[Camous 2011] Camous, L.; Roumenina, L.; Bigot, S.; Brachemi, S.; Fremeaux-Bacchi, V.; Lesavre, P.; Halbwachs-Mecarelli, L. Complement alternative pathway acts as a positive feedback amplification of neutrophil activation (2011), Blood, 117, 1340-1349.
[Hourcade 2011] Hourcade, D.E.; Mitchell, L.M. Access to the complement factor B scissile bond is facilitated by association of factor B with C3b protein (2011), J. Biol. Chem., 286, 35725-35732.
[Martinez-Barricarte 2010] Martinez-Barricarte, R.; Heurich, M.; Valdes-Canedo, F.; Vazquez-Martul, E.; Torreira, E.; Montes, T.; Tortajada, A.; Pinto, S.; Lopez-Trascasa, M.; Morgan, B.P.; Llorca, O.; Harris, C.L.; Rodriguez de Cordoba, S. Human C3 mutation reveals a mechanism of dense deposit disease pathogenesis and provides insights into complement activation and regulation (2010), J. Clin. Invest., 120, 3702-3712.
[Luo 2010] Luo, S.; Hartmann, A.; Dahse, H.; Skerka, C.; Zipfel, P. Secreted pH-regulated antigen 1 of Candida albicans blocks activation and conversion of complement C3 (2010), J. Immunol., 185, 2164-2173.
[Forneris 2010] Forneris, F.; Ricklin, D.; Wu, J.; Tzekou, A.; Wallace, R.; Lambris, J.; Gros, P. Structures of C3b in complex with factors B and D give insight into complement convertase formation (2010), Science, 330, 1816-1820.
[Hebecker 2012] Hebecker, M.; Jozsi, M. Factor H-related protein 4 activates complement by serving as a platform for the assembly of alternative pathway C3 convertase via its interaction with C3b protein (2012), J. Biol. Chem., 287, 19528-19536.
[Lee 2013] Lee, M.; Guo, J.P.; McGeer, E.G.; McGeer, P.L. Aurin tricarboxylic acid self-protects by inhibiting aberrant complement activation at the C3 convertase and C9 binding stages (2013), Neurobiol. Aging, 34, 1451-1461.
[Okroj 2012] Okroj, M.; Holmquist, E.; King, B.C.; Blom, A.M. Functional analyses of complement convertases using C3 and C5-depleted sera (2012), PLoS ONE, 7, e47245.
[Alcorlo 2013] Alcorlo, M.; Tortajada, A.; Rodriguez de Cordoba, S.; Llorca, O. Structural basis for the stabilization of the complement alternative pathway C3 convertase by properdin (2013), Proc. Natl. Acad. Sci. USA, 110, 13504-13509.
[Ruggenenti 2019] Ruggenenti, P.; Daina, E.; Gennarini, A.; Carrara, C.; Gamba, S.; Noris, M.; Rubis, N.; Peraro, F.; Gaspari, F.; Pasini, A.; Rigotti, A.; Lerchner, R.M.; Santoro, D.; Pisani, A.; Pasi, A.; Remuzzi, G.; Remuzzi, G. C5 convertase blockade in membranoproliferative glomerulonephritis a single-arm clinical trial (2019), Am. J. Kidney Dis., 74, 224-238 .
[Berends 2015] Berends, E.T.; Gorham, R.D.; Ruyken, M.; Soppe, J.A.; Orhan, H.; Aerts, P.C.; de Haas, C.J.; Gros, P.; Rooijakkers, S.H. Molecular insights into the surface-specific arrangement of complement C5 convertase enzymes (2015), BMC Biol., 13, 93 .
[Heesterbeek 2019] Heesterbeek, D.; Bardoel, B.; Parsons, E.; Bennett, I.; Ruyken, M.; Doorduijn, D.; Gorham, R.J.; Berends, E.; Pyne, A.; Hoogenboom, B.; Rooijakkers, S. Bacterial killing by complement requires membrane attack complex formation via surface-bound C5 convertases (2019), EMBO J., 38, e99852 .
[Zwarthoff 2018] Zwarthoff, S.A.; Berends, E.T.M.; Mol, S.; Ruyken, M.; Aerts, P.C.; Jozsi, M.; de Haas, C.J.C.; Rooijakkers, S.H.M.; Gorham, R.D. Functional characterization of alternative and classical pathway C3/C5 convertase activity and inhibition using purified models (2018), Front. Immunol., 9, 1691 .
[Fridkis-Hareli 2019] Fridkis-Hareli, M.; Storek, M.; Or, E.; Altman, R.; Katti, S.; Sun, F.; Peng, T.; Hunter, J.; Johnson, K.; Wang, Y.; Lundberg, A.S.; Mehta, G.; Banda, N.K.; Michael Holers, V. The human complement receptor type 2 (CR2)/CR1 fusion protein TT32, a novel targeted inhibitor of the classical and alternative pathway C3 convertases, prevents arthritis in active immunization and passive transfer mouse models (2019), Mol. Immunol., 105, 150-164 .
[Di Fede 2018] Di Fede, M.; Biagini, M.; Cartocci, E.; Parillo, C.; Greco, A.; Martinelli, M.; Marchi, S.; Pezzicoli, A.; Delany, I.; Rossi Paccani, S. Neisseria heparin binding antigen is targeted by the human alternative pathway C3-convertase (2018), PLoS ONE, 13, e0194662 .